Pathway: molybdopterin biosynthesis
Organism: Neurospora crassa (strain ATCC 24698 / 74-OR23-1A / CBS 708.71 / DSM 1257 / FGSC 987)

Class: Cofactor biosynthesis

Member: Molybdenum cofactor sulfurase, gene nit-13, UniProt Q7SE17, EC 2.8.1.9
  Mo-molybdopterin + L-cysteine + AH2 = thio-Mo-molybdopterin + L-alanine + A + H2O [RHEA:42636]
  Cofactors: pyridoxal 5'-phosphate
  Function: Sulfurates the molybdenum cofactor. Sulfation of molybdenum is essential for xanthine dehydrogenase (XDH) and aldehyde oxidase (ADO) enzymes in which molybdenum cofactor is liganded by 1 oxygen and 1 sulfur atom in active form.
  Evidence for the pathway: by similarity
Member: Molybdopterin synthase catalytic subunit, gene nit-8, UniProt Q7SEW2, EC 2.8.1.12
  2 [molybdopterin-synthase sulfur-carrier protein]-C-terminal-Gly-aminoethanethioate + cyclic pyranopterin phosphate + H2O = molybdopterin + 2 [molybdopterin-synthase sulfur-carrier protein]-C-terminal Gly-Gly + 2 H(+) [RHEA:26333]
  Location: Cytoplasm
  Evidence for the pathway: by sequence model
